Pathway figure: TRAIL of oncogenes to apoptosis
Paper: Romo1 Inhibition Induces TRAIL-Mediated Apoptosis in Colorectal Cancer. Min Jee Jo, et al. Cancers (Basel). 2020 Sep;12(9):2358. PMC7565722, F6
Possible Homo sapiens genes, matched automatically to the figure's text: ROMO1, BAX, ROS1

Caption: The TRAIL of oncogenes to apoptosis. A schematic model of the Romo1-associated TRAIL pathway.
